Possible Homo sapiens genes, matched automatically to the figure's text: YAP1, ZEB1, E2F1, LAMC1, AMOT, ERBB3, NOTCH2, ERBB2, FGF2, TP53, HES1

Caption: A summary of miR-205-5p expression regulation and direct targets of miR-205-5p and their biological effects. Overexpression of ERBB2 promotes methylation of the miR-205-5p promoter via the Ras/Raf/MEK/ERK pathway which upregulates DNMTs, which finally results in miR-205-5p downregulation. TP53 and HES also inhibit miR-205-5p expression. MiR-205-5p targets different genes directly to regulate cell proliferation, tumor metastasis, stemness, and therapeutic resistance.
Paper: MiR-205 Dysregulations in Breast Cancer: The Complexity and Opportunities. Yajuan Xiao, et al. Noncoding RNA. 2019 Dec;5(4):53. PMC6958506, F4
Pathway figure: A summary of miR-205-5p expression regulation and direct targets of miR-205-5p and their biological effects
